The replication checkpoint pathway activated following DNA damage
Molecular Mechanisms of DNA Replication Checkpoint Activation. Bénédicte Recolin, et al. Genes (Basel). 2014 Mar;5(1):147-175. PMC3978517, F2

Schematic representation of the replication checkpoint pathway activated following DNA damage. DNA damage generated onto the DNA induces activation and/or relocalization of sensor and mediator proteins triggering a phosphorylation cascade (downwards arrows) that in turn activates soluble, as well as chromatin-bound, transducers and effector proteins resulting in cell cycle delay. Once the damage has been repaired signaling is inactivated by dephosphorylation (backwards arrows). FPC stands for Fork Protection Complex and includes Timeless, Claspin and Tipin proteins.

Possible Homo sapiens genes, matched automatically to the figure's text: H2AX, TOPBP1, ATRIP, ATR, CDC25A
